a uridine in RNA (cpd42237) in ModelSEED biochemistry

MetaCyc RNA-Uridines

Formed in:
- NAD + a 5,6-dihydrouridine in RNA <=> NADH + H+ + a uridine in RNA (rxn56797)
- NADP + a 5,6-dihydrouridine in RNA <=> NADPH + H+ + a uridine in RNA (rxn56798)
Consumed in:
- a uridine in RNA <=> a pseudouridine in RNA (rxn52603)
- S-Adenosyl-L-methionine + a uridine in RNA <=> S-Adenosyl-homocysteine + H+ + a 5-methyluridine in RNA (rxn56803)